Curated chemical-gene interactions, Comparative Toxicogenomics Database
Organism: Rattus norvegicus

The compound affects the expression of mRNA:
- Hmox1 (PMID 22954530)

Compound: Platinum Compounds (MeSH D017671)
